Phosphatidylethanolamine biosynthesis in Helicobacter pylori (strain HPAG1)

Class: Phospholipid metabolism

Sub-pathway: phosphatidylethanolamine from CDP-diacylglycerol
Step 2 of 2: Phosphatidylserine decarboxylase proenzyme, gene psd (HPAG1_1304), UniProt Q1CRQ1, EC 4.1.1.65
  a 1,2-diacyl-sn-glycero-3-phospho-L-serine + H(+) = a 1,2-diacyl-sn-glycero-3-phosphoethanolamine + CO2 [RHEA:20828]
  Cofactors: pyruvate
  Location: Cell membrane; Peripheral membrane protein
  Function: Catalyzes the formation of phosphatidylethanolamine (PtdEtn) from phosphatidylserine (PtdSer).
  Evidence for the pathway: by sequence model
